Module M56.31: oligopeptide transport
Escherichia coli str. K-12 substr. MG1655, Abasy Atlas

Enriched processes: oligopeptide transport (GO:0006857, q = 4.6e-02); anaerobic respiration (GO:0009061, q = 4.3e-03); protein transport (GO:0015031, q = 1.6e-06); cellular response to nitrate (GO:0071249, q = 4.6e-02); cellular response to nitrite (GO:0071250, q = 4.6e-02)
Method: natural decomposition of the regulatory network into locally independent modules

Genes:
- dmsA: dimethyl sulfoxide reductase, chain A
- dmsB: dimethyl sulfoxide reductase, chain B
- dmsC: dimethyl sulfoxide reductase, chain C
- modA: molybdate ABC transporter - periplasmic binding protein
- modB: molybdate ABC transporter - membrane subunit
- modC: molybdate ABC transporter - ATP binding subunit
- modE: ModE
- narX: NarX
- oppA: peptide ABC transporter - periplasmic binding protein
- oppB: murein tripeptide ABC transporter / peptide ABC transporter - putative membrane subunit
- oppC: murein tripeptide ABC transporter / peptide ABC transporter - putative membrane subunit
- oppD: murein tripeptide ABC transporter / peptide ABC transporter - putative ATP binding subunit
- oppF: murein tripeptide ABC transporter / peptide ABC transporter - putative ATP binding subunit
